Pathway figure: Red blood cell (RBC) and plasma abnormalities in Chronic Kidney Disease (CKD) progression
Paper: Predialysis and Dialysis Therapies Differently Affect Nitric Oxide Synthetic Pathway in Red Blood Cells from Uremic Patients: Focus on Peritoneal Dialysis. Carola Palmerini, et al. Int J Mol Sci. 2021 Mar;22(6):3049. PMC8002384, F8

Caption: Red blood cell (RBC) and plasma abnormalities in Chronic Kidney Disease (CKD) progression. Uremic RBC showed a compensatory increase of eNOS (endothelial Nitric Oxide Synthase, also named RBC-NOS) phosphorylation levels along with intra-erythrocyte accumulation of cGMP (cyclic Guanosine Monophosphate). The latter mainly caused by decreased ATPase activity of MRP4 (multidrug-resistance-associated protein-4), a known cGMP membrane transporter, caused by rising levels of tyrosine nitration and cysteine nitrosylation of this transporter (NOTyr-MRP4 and NOCys-MRP4). Moreover, plasma levels of cGMP increased, potentially as a consequence of reduced renal clearance, while plasma Nitrite levels decreased. Notably, Peritoneal Dialysis (PD) impaired these parameters to a lesser extent than other CKD therapies. In parallel, the carotid Intima-Media Thickness (IMT), which was measured on the right and left common carotids, significantly increased in patients on Conservative Therapies (CT) and Hemodialysis (HD), while in patients on PD was comparable to healthy subjects.
